L-proline biosynthesis in Yersinia enterocolitica serotype O:8 / biotype 1B (strain NCTC 13174 / 8081)

Class: Amino-acid biosynthesis

Sub-pathway: L-glutamate 5-semialdehyde from L-glutamate
Step 1 of 2: Glutamate 5-kinase, gene proB (YE3202), UniProt A1JNX7, EC 2.7.2.11
  L-glutamate + ATP = L-glutamyl 5-phosphate + ADP [RHEA:14877]
  Location: Cytoplasm
  Function: Catalyzes the transfer of a phosphate group to glutamate to form L-glutamate 5-phosphate.
  Evidence for the pathway: by sequence model
Step 2 of 2: Gamma-glutamyl phosphate reductase, gene proA (YE3201), UniProt A1JNX6, EC 1.2.1.41
  L-glutamate 5-semialdehyde + phosphate + NADP(+) = L-glutamyl 5-phosphate + NADPH + H(+) [RHEA:19541]
  Location: Cytoplasm
  Evidence for the pathway: by sequence model
